Organism: Homo sapiens

Steps in order:

Step 1. BRCA2 binds SEM1 (DSS1)
DSS1 is a critical and positive effector of BRCA2 function (Gudmundsdottir et al. 2004), which binds through the BRCA2 helical domain, OB1 and OB2 folds (Marston et al. 1999, Yang et al. 2002). Defective binding of DSS1 leads to reduced homologous recombination repair (HRR) activity of BRCA2 mutant constructs in mice (K2630A and K2630D) (Siaud et al. 2011). BRCA2 D2723H mutation is cancer-predisposing and leads to cytoplasmic mislocalization of BRCA2 due to wrongly exposed nuclear export signals as a consequence of defective DSS1 binding (Jeyasekhran et al. 2013). DSS1 controls the oligomeric state of BRCA2 and stabilizes the monomeric form of BRCA2 (Le et al. 2020). Defective DSS1 binding leads to intracellular oligomerization and cytosolic mislocalization (Le et al. 2020, Lee et al. 2021, reviewed in Le et al. 2021).
Equation: BRCA2 + SEM1 → BRCA2:SEM1
Location: cytosol
Where:
  BRCA2:SEM1 = complex of BRCA2, SEM1
Evidence (PubMed): 15359272, 24013206, 33978741, 22194698, 12228710, 34440403, 10373512
Followed by: step 2

Step 2. BRCA2 translocates to the nucleus
BRCA2 possesses two functional nuclear localization signals (NLSs) in its C-terminal region. NLS1 has been mapped to amino acid residues 3263-3269, while NLS2 has been mapped to residues 3381-3385 (Spain et al. 1999, Yano et al. 2000). A third putative NLS maps to residues 3311-3317, however it was shown to be nonfunctional (Spain et al. 1999, Yano et al. 2000). NLS1 is essential for localization of BRCA2 to the nucleus, while NLS2 is not essential.
Binding of BRCA2 to SEM1 (DSS1) is needed for the translocation of BRCA2 to the nucleus and nuclear retention. SEM1 prevents BRCA2 oligomerization, which leads to cytosolic retention (Lee et al. 2021). Binding of SEM1 to BRCA2 masks the nuclear export signal of BRCA2, resulting in nuclear retention of BRCA2 (Jeyasekharan et al. 2013).
Equation: BRCA2:SEM1 [cytosol] → BRCA2:SEM1 [nucleoplasm]
Evidence (PubMed): 24013206, 10570174, 33978741, 10733923
Followed by: step 3

Step 3. CHEK1 phosphorylates BRCA2
CHEK1 phosphorylates BRCA2 on threonine residue T3887, in the C-terminal region of BRCA2. CHEK1-mediated BRCA2 phosphorylation, as well as CHEK1 mediated RAD51 phosphorylation, promotes the association of BRCA2 with RAD51 (Bahassi et al. 2008).
Equation: BRCA2:SEM1 + ATP → ADP + p-T3387-BRCA2:SEM1
Location: nucleoplasm
Enzyme or catalyst: p-S317,S345-CHEK1, protein serine/threonine kinase activity (EC 2.7.11.-)
Where:
  p-T3387-BRCA2:SEM1 = complex of p-T3387-BRCA2, SEM1
  p-T3387-BRCA2: with O-phospho-L-threonine at 3387
  p-S317,S345-CHEK1: with O-phospho-L-serine at 317, O-phospho-L-serine at 345
Evidence (PubMed): 18317453
Follows, from another pathway: Activation of CHEK1 at resected DNA DSBs
Followed by: step 5

Step 4. CHEK1 phosphorylates RAD51
Activated CHEK1 phosphorylates RAD51 on threonine residue T309, which is necessary for RAD51 association with chromatin (Sorensen et al. 2005).
Equation: RAD51 + ATP → ADP + p-T309-RAD51
Location: nucleoplasm
Enzyme or catalyst: p-S317,S345-CHEK1, protein serine/threonine kinase activity (EC 2.7.11.-)
Where:
  p-T309-RAD51: with O-phospho-L-threonine at 309
Evidence (PubMed): 15665856
Follows, from another pathway: Activation of CHEK1 at resected DNA DSBs
Followed by: step 5

Step 5. RAD51 binds BRCA2 at resected DNA DSBs
BRCA2 and RAD51 interact directly through the highly conserved BRC repeats in BRCA2 (Venkitaraman 2002). CHEK1-mediated phosphorylation of BRCA2 (at threonine residue T3387) and RAD51 (at threonine residue T309) modulates their binding (Sorensen et al. 2005, Bahassi et al. 2008). One BRCA2 can bind up to six RAD51 molecules, thus playing an important role in RAD51 nucleation at the dsDNA-ssDNA junction created by resection of DNA double-strand breaks (DSBs) (Liu et al. 2010, Thorslund et al. 2010, Jensen et al. 2010). After the nucleation step, additional RAD51 molecules bind the ssDNA and multimerize, forming RAD51 nucleoprotein filaments (Yang et al. 2005). BRCA2-mediated RAD51 loading displaces the RPA complex from 3' overhanging ssDNA at DSBs (Liu et al. 2010, Jensen et al. 2010), possibly with other RPA-bound proteins, such as ATR:ATRIP and complexes involved in ATR catalytic activation.
BRCA2-binding partner SEM1 (DSS1) directly facilitates RPA release from ssDNA and its replacement with RAD51 (Zhao et al. 2015).
The interaction with DNA is critical for BRCA2 function, and the protein contains two different DNA binding regions. The amino-terminal DNA-binding domain (NTD) (residue 267-350) consists of a zinc finger-poly(adenosine diphosphate-ribose) polymerase (PARP)-like domain and binds to different DNA structures (ssDNA, dsDNA, tailed DNA, and gapped DNA) with similar affinity (von Nicolai et al. 2016). The carboxy-terminal DNA-binding domain CTD (residue 2,474-3,190) is significantly more complex with three OB-folds and an apical 3 bundle helix on top of a tower domain preceded by a helical domain (Yang et al. 2002). The proposed breast and ovarian cancer cluster regions (BCCR and OCCR) overlap with the CTD (Rebbeck et al. 2015, Gayther et al. 1997). Several common pathogenic mutations (ClinVar database) and loss-of-function mutations are found in this region including K2630A, K2630D, D2723H.
Equation: ATR:ATRIP:p-RPA:3' overhanging ssDNA-DSBs:p-MRN:p-S1981,Ac-K3016-ATM:KAT5:BRCA1-C complex:EXO1,DNA2:BLM,WRN:p-S990,Ac-K1249-BRIP1:RAD17:RFC:RAD9:HUS1:RAD1:RHNO1:TOPBP1 + p-T3387-BRCA2:SEM1 + 6 p-T309-RAD51 → ATR:ATRIP + RHNO1 + 3' overhanging ssDNA-DSBs:p-MRN:p-S1981,Ac-K3016-ATM:KAT5:BRCA1-C complex:EXO1,DNA2:BLM,WRN:p-S990,Ac-K1249-BRIP1:p-T309-RAD51:p-T3387-BRCA2:SEM1 + TOPBP1 + p-RPA heterotrimer + RAD17:RFC + 9-1-1 complex
Location: nucleoplasm
Where:
  ATR:ATRIP:p-RPA:3' overhanging ssDNA-DSBs:p-MRN:p-S1981,Ac-K3016-ATM:KAT5:BRCA1-C complex:EXO1,DNA2:BLM,WRN:p-S990,Ac-K1249-BRIP1:RAD17:RFC:RAD9:HUS1:RAD1:RHNO1:TOPBP1 = complex of RHNO1, p-S990,Ac-K1249-BRIP1, TOPBP1, RAD17:RFC, EXO1,DNA2:BLM,WRN, 9-1-1 complex, ATR:ATRIP:p-RPA:3' overhanging ssDNA-DSBs:p-MRN:p-S1981,Ac-K3016-ATM:KAT5:BRCA1-C complex
  p-S990,Ac-K1249-BRIP1: with O-phospho-L-serine at 990, N6-acetyl-L-lysine at 1249
  RAD17:RFC = complex of RFC3, RFC5, RFC2, RFC4, RAD17
  EXO1,DNA2:BLM,WRN = any of DNA2:BLM:TOP3A:RMI1:RMI2, EXO1:BLM,WRN, DNA2:WRN
  DNA2:BLM:TOP3A:RMI1:RMI2 = complex of dna2 endonuclease, BTRR complex
  BTRR complex = complex of BLM, RMI2, TOP3A, RMI1
  EXO1:BLM,WRN = complex of BLM,WRN, EXO1
  BLM,WRN = any of BLM, WRN
  DNA2:WRN = complex of dna2 endonuclease, WRN
  9-1-1 complex = complex of RAD9, HUS1, RAD1
  RAD9 = any of RAD9A, RAD9B
  ATR:ATRIP:p-RPA:3' overhanging ssDNA-DSBs:p-MRN:p-S1981,Ac-K3016-ATM:KAT5:BRCA1-C complex = complex of ATR:ATRIP, p-RPA:3' overhanging ssDNA-DSBs:p-MRN:p-S1981,Ac-K3016-ATM:KAT5:BRCA1-C complex
  ATR:ATRIP = complex of ATRIP, ATR
  p-RPA:3' overhanging ssDNA-DSBs:p-MRN:p-S1981,Ac-K3016-ATM:KAT5:BRCA1-C complex = complex of BRCA1-C complex, 3' overhanging ssDNA-DSBs:p-MRN:p-S1981,Ac-K3016-ATM:KAT5, p-RPA heterotrimer
  BRCA1-C complex = complex of p-5S-BRCA1:p-2T-BARD1, p-S327,T847,T859-RBBP8 homotetramer
  p-5S-BRCA1:p-2T-BARD1 = any of p-S988,S1387,S1423,S1457,S1524-BRCA1:p-T714,T734-BARD1, K6PolyUb,p-5S-BRCA1:K6PolyUb,p-2T-BARD1
  p-S988,S1387,S1423,S1457,S1524-BRCA1:p-T714,T734-BARD1 = complex of p-T714,T734-BARD1, p-5S-BRCA1
  p-T714,T734-BARD1: with O-phospho-L-threonine at 714, O-phospho-L-threonine at 734
  p-5S-BRCA1: with O-phospho-L-serine at 988, O-phospho-L-serine at 1387, O-phospho-L-serine at 1423, O-phospho-L-serine at 1457, O-phospho-L-serine at 1524
  K6PolyUb,p-5S-BRCA1:K6PolyUb,p-2T-BARD1 = complex of K6PolyUb,p-T714,T734-BARD1, K6PolyUb,p-5S-BRCA1
  K6PolyUb,p-T714,T734-BARD1: with ubiquitinylated lysine, O-phospho-L-threonine at 714, O-phospho-L-threonine at 734
  K6PolyUb,p-5S-BRCA1: with O-phospho-L-serine at 988, O-phospho-L-serine at 1387, O-phospho-L-serine at 1423, O-phospho-L-serine at 1457, O-phospho-L-serine at 1524, ubiquitinylated lysine
  p-S327,T847,T859-RBBP8 homotetramer = complex of 4 p-S327,T847,T859-RBBP8
  p-S327,T847,T859-RBBP8: with O-phospho-L-serine at 327, O-phospho-L-threonine at 847, O-phospho-L-threonine at 859
  3' overhanging ssDNA-DSBs:p-MRN:p-S1981,Ac-K3016-ATM:KAT5 = complex of KAT5, 3' overhanging ssDNA-DSBs:p-MRN, p-S1981,Ac-K3016-ATM
  3' overhanging ssDNA-DSBs:p-MRN = complex of 3' overhanging DNA at resected DSB ends, p-MRN
  p-MRN = complex of MRE11A, p-S343-NBN, RAD50
  p-S343-NBN: with O-phospho-L-serine at 343
  p-S1981,Ac-K3016-ATM: with O-phospho-L-serine at 1981, N6-acetyl-L-lysine at 3016
  p-RPA heterotrimer = complex of RPA1, p-S33-RPA2, RPA3
  p-S33-RPA2: with O-phospho-L-serine at 33
  3' overhanging ssDNA-DSBs:p-MRN:p-S1981,Ac-K3016-ATM:KAT5:BRCA1-C complex:EXO1,DNA2:BLM,WRN:p-S990,Ac-K1249-BRIP1:p-T309-RAD51:p-T3387-BRCA2:SEM1 = complex of p-S990,Ac-K1249-BRIP1, BRCA1-C complex, 3' overhanging ssDNA-DSBs:p-MRN:p-S1981,Ac-K3016-ATM:KAT5, EXO1,DNA2:BLM,WRN, SEM1:p-T3387-BRCA2:p-T309-RAD51 complex
  SEM1:p-T3387-BRCA2:p-T309-RAD51 complex = complex of p-T3387-BRCA2:SEM1, 6 p-T309-RAD51
Evidence (PubMed): 20729858, 8988179, 34440403, 20729832, 18317453, 25849179, 15665856, 26145171, 27628236, 15703751, 12228710, 20729859, 11832208
Followed by: step 7
Leads on, in another pathway, to: PPP4C:PPP4R2 dephosphorylates RPA2

Step 6. BCDX2 complex formation
RAD51 paralogs RAD51B, RAD51C, RAD51D and XRCC2 form a complex named BCDX2 with 1:1:1:1 stoichiometry. In this complex, RAD51B directly interacts with RAD51C, which interacts with RAD51D, which interacts with XRCC2 (Masson et al. 2001, Chun et al. 2013).
Equation: RAD51D + XRCC2 + RAD51C + RAD51B → BCDX2 complex
Location: nucleoplasm
Where:
  BCDX2 complex = complex of RAD51D, XRCC2, RAD51C, RAD51B
Evidence (PubMed): 23149936, 11751635
Followed by: step 7

Step 7. BCDX2 complex stabilizes RAD51 filament
The BCDX2 complex, composed of RAD51 paralogs RAD51B, RAD51C, RAD51D and XRCC2, preferentially binds at the ends of 3' overhanging ssDNA created by resection of DNA double-strand breaks (DSBs). The BCDX2 complex stabilizes nucleoprotein filaments formed by BRCA2-mediated RAD51 loading onto ssDNA (Masson et al. 2001, Chun et al. 2013). The BCDX2 complex may act by inhibiting displacement of RAD51 by BLM helicase (Amunugama et al. 2013).
Equation: 3' overhanging ssDNA-DSBs:p-MRN:p-S1981,Ac-K3016-ATM:KAT5:BRCA1-C complex:EXO1,DNA2:BLM,WRN:p-S990,Ac-K1249-BRIP1:p-T309-RAD51:p-T3387-BRCA2:SEM1 + BCDX2 complex → 3' overhanging ssDNA-DSBs:p-MRN:p-S1981,Ac-K3016-ATM:KAT5:BRCA1-C complex:EXO1,DNA2:BLM,WRN:p-S990,Ac-K1249-BRIP1:p-T309-RAD51:p-T3387-BRCA2:SEM1:BCDX2 complex
Location: nucleoplasm
Where:
  3' overhanging ssDNA-DSBs:p-MRN:p-S1981,Ac-K3016-ATM:KAT5:BRCA1-C complex:EXO1,DNA2:BLM,WRN:p-S990,Ac-K1249-BRIP1:p-T309-RAD51:p-T3387-BRCA2:SEM1:BCDX2 complex = complex of 3' overhanging ssDNA-DSBs:p-MRN:p-S1981,Ac-K3016-ATM:KAT5:BRCA1-C complex:EXO1,DNA2:BLM,WRN:p-S990,Ac-K1249-BRIP1:p-T309-RAD51:p-T3387-BRCA2:SEM1, BCDX2 complex
Evidence (PubMed): 23149936, 23810717, 11751635
Leads on, in another pathway, to: D-loop formation mediated by PALB2, BRCA2 and RAD51

Participating genes (40): ATM, ATR, ATRIP, BARD1, BLM, BRCA1, BRCA2, BRIP1, CHEK1, DNA2, EXO1, HUS1, KAT5, MRE11, NBN, RAD1, RAD17, RAD50, RAD51, RAD51B, RAD51C, RAD51D, RAD9A, RAD9B, RBBP8, RFC2, RFC3, RFC4, RFC5, RHNO1, RMI1, RMI2, RPA1, RPA2, RPA3, SEM1, TOP3A, TOPBP1, WRN, XRCC2

Pathway: Presynaptic phase of homologous DNA pairing and strand exchange
Reactome R-HSA-5693616

Parent pathway: Homologous DNA Pairing and Strand Exchange

The presynaptic phase of homologous DNA pairing and strand exchange during homologous recombination repair (HRR) begins with the displacement of RPA from ssDNA (Thompson and Limoli 2003) by the joint action of RAD51 and BRCA2. CHEK1-mediated phosphorylation of RAD51 and BRCA2 (Sorensen et al. 2005, Bahassi et al. 2008) is needed for BRCA2-mediated nucleation of RAD51 on 3'-ssDNA overhangs, RPA displacement and formation of RAD51 nucleofilaments (Yang et al. 2005, Jensen et al. 2010, Liu et al. 2010, Thorslund et al. 2010). Invasive RAD51 nucleofilaments are stabilized by the BCDX2 complex composed of RAD51B, RAD51C, RAD51D and XRCC2 (Masson et al. 2001, Chun et al. 2013, Amunugama et al. 2013).
Evidence (PubMed): 23149936, 18317453, 20729832, 23810717, 11751635, 15665856, 20729858, 15703751, 20729859